Set: JAIN_35S-OSTOP6A1-TRANSGENE_UP
Species: Arabidopsis thaliana
Database: PlantGSEA
Description: Significantly up-regulated (>2 fold and P-value <0.01) genes in 35S::OsTOP6A1 transgenic Arabidopsis plants. (Table S2 PubmedID:18071708)
Collection: Literature

Genes (221):
AT5G26270, AT3G58060, ZW9, CYP706A7, AT2G19310, DI21, AT5G40910, AT1G53880, AT4G34500, AT4G32960, AT1G23960, AT4G16510, MYB29, AT1G62010, AT1G69550, AT1G35560, AT1G16560, AT1G03020, JAL33, LUP2, AT5G36710, RPL9, CYP94B1, AT2G27290, VTC2,
PP2-A8, MOB1-like, maMYB, PEPC1, SNL2, LSU2, SAUR63, RLP19, AT3G53380, AT5G26260, FAMT, AT5G45500, AT1G31910, AT5G55790, AT2G21860, FADA, PSK5, AT4G01730, GSNAP, AT2G25510, UNE10, SQD2, AT1G64700, AT4G21140, CYP81D5,
AT4G15660, PGL5, SCPL11, AT5G52050, AT2G41650, PFK2, AT3G53390, AT2G14660, AT5G20790, LUL1, UBP7, EMB2421, AT2G14460, AT5G27990, PUT1, AT5G05750, AT4G31805, SEP2, CYP706A5, XTH21, AT3G62460, AT3G46490, AT1G66100, AT1G19200, CLH1,
SQP1, AT2G38240, PP2-A5, VAMP728, CYP89A5, COL2, HB16, GUN4, UGT88A1, AT2G14080, AT2G21830, AT4G19530, ICE1, AT2G21640, AT14A, RPP4, AT1G75960, G6PD2, RPP13, GLR3.4, AT2G43530, ARAB-1, CSLC04, AT2G30540, PAP17,
AT5G54040, JRG21, HSP81-2, AT1G65370, MGDC, AT4G13630, AT1G06640, SBT4.12, AT1G16260, AT4G16140, AT1G34340, E1 ALPHA, AT5G50100, GolS3, AT3G57710, UBQ11, AT1G32520, MES8, AT1G24996, AT1G67865, ETP1, SRG3, AT2G33220, AT2G05540, AT3G43740,
AT3G44430, AT4G13800, CAT2, AT5G41650, AT5G50915, AT2G21045, AT4G27280, ESM1, ATB2, AT1G65870, RALFL32, AT1G55960, PS2, AT4G07820, ALF5, AT2G36145, AT5G10620, LpxC1, cPT4, RPP5, AT2G02400, MSRB9, VSP1, PHT4;3, SESA2,
AT3G44740, LRX3, AT5G45490, AT3G59300, CP5, AT3G53370, HR4, AT5G42760, AT3G59930, AT5G44580, SNC1, AT1G66540, AT2G43535, CYP71B34, AT5G10400, AT1G33790, AT1G12400, AT2G16250, AT4G31530, AT5G58980, AT4G20480, MSRB2, AT3G16670, AT4G17280, CcdA,
SEP4, AT1G76960, RLM3, SPX3, ACT11, LUP1, RLP6, AT5G45480, ECS1, AGL87, AT3G07950, CYP71A16, AT1G27540, CRK12, AT1G59124, AT5G47610, SPD1, AT3G61930, AT4G36700, BGLU8, SPX1, AT5G47455, AT1G12730, AT2G04050, PAP14,
SAG29, LEA3, AT3G45930, AT5G44050, AT2G03980, AT3G50570, CRK14, MGD2, AT2G14880, RFO1, AT3G56290, AT4G17240, CNGC12, LOX3, TAT7, CXE13, SC3, AT3G44630, TBL26, AT2G01870, CTC1
